RXRB: innate immunity interactions
Curated in InnateDB. Organism: Homo sapiens.

- VDR physically associates with RXRB (physical association). two hybrid, PMID 15604093